2-ethyl-4-(4-hydroxyphenyl)-5-(4-(2-piperidin-1-ylethoxy)phenyl)-2-imidazoline
Homo sapiens, Comparative Toxicogenomics Database, MeSH C496953

Interactions in context:
- 2-ethyl-4-(4-hydroxyphenyl)-5-(4-(2-piperidin-1-ylethoxy)phenyl)-2-imidazoline inhibits the reaction [Estradiol results in increased activity of ESR1 protein] (PMID 15658860)
